STM_v1_0: Folate Metabolism
Organism: Salmonella enterica subsp. enterica serovar Typhimurium str. LT2
6 reactions and 7 genes.

1. Glycolaldehyde dehydrogenase, EC 1.2.1.21
   Glycolaldehyde + H2O + NAD+ -> Glycolate + 2 H+ + NADH  (cytosol)
   Rhea 20004, 20002; KEGG R01333; MetaNetX MNXR100060

2. Formyltetrahydrofolate deformylase, EC 3.5.1.10
   10-Formyltetrahydrofolate + H2O -> Formate + H+ + 5,6,7,8-Tetrahydrofolate  (cytosol)
   Genes: purU [STM1756]
   Rhea 19833, 19835; KEGG R00944; MetaNetX MNXR99669

3. Glycine Cleavage System, EC 1.4.4.2, 1.8.1.4, 2.1.2.10
   Glycine + NAD+ + 5,6,7,8-Tetrahydrofolate -> CO2 + 5,10-Methylenetetrahydrofolate + NADH + Ammonium  (cytosol)
   Genes: gcvH [STM3054] and gcvP [STM3053] and gcvT [STM3055] and lpdA [STM0154]
   Rhea 27760, 27759; KEGG R01221; MetaNetX MNXR100330

4. Methylenetetrahydrofolate dehydrogenase (NADP), EC 1.5.1.5
   5,10-Methylenetetrahydrofolate + NADP+ <-> 5,10-Methenyltetrahydrofolate + NADPH  (cytosol)
   Genes: folD [STM0542]
   Rhea 22814, 22813; KEGG R01220; MetaNetX MNXR101749

5. Methenyltetrahydrofolate cyclohydrolase, EC 3.5.4.9, 1.5.1.15
   H2O + 5,10-Methenyltetrahydrofolate <-> 10-Formyltetrahydrofolate + H+  (cytosol)
   Genes: folD [STM0542]
   Rhea 23701, 23700; KEGG R01655; MetaNetX MNXR101748

6. 5,10-methylenetetrahydrofolate reductase (NADH), EC 1.5.1.20
   2 H+ + 5,10-Methylenetetrahydrofolate + NADH -> 5-Methyltetrahydrofolate + NAD+  (cytosol)
   Genes: metF [STM4105]
   Rhea 19822, 19823; KEGG R07168; MetaNetX MNXR101751

Genes: purU, gcvH, gcvP, gcvT, lpdA, folD, metF